WP5192 (SBML model, repository egonw/lipidmaps-wp-curation)
Converted automatically from a diagram. The converter did not recognize some arrows, so a reaction below may stand for an inhibition or another kind of link.

Publication: PMID 30140974

Modulation of the PI3K-Akt-mTOR signaling by bioactive sphinoglipids
[STIMULATION:iddd90b59e] Invalid interaction type. [STIMULATION:id6d7539ca] Invalid interaction type. [STIMULATION:id5af132e5] Invalid interaction type. [STIMULATION:id6d1f11f1] Invalid interaction type. [STIMULATION:id111c5daa] Invalid interaction type. [STIMULATION:id6f609948] Invalid interaction type. [STIMULATION:ide15c4391] Invalid interaction type. [STIMULATION:idc0a578ac] Invalid interaction type. [STIMULATION:id2c4b758b] Invalid interaction type. [STIMULATION:idf9825fae] Invalid interaction type. [STIMULATION:id9d51e9cf] Invalid interaction type. [STIMULATION:id246f1c14] Invalid interaction type. [STIMULATION:id42cbe3fe] Invalid interaction type. [STIMULATION:idc70fc06] Invalid interaction type. [STIMULATION:idcab01d43] Invalid interaction type. [STIMULATION:idbf45f6a0] Invalid interaction type. [STIMULATION:id605d93b4] Invalid interaction type. [STIMULATION:idf16aa564] Invalid interaction type. [STIMULATION:id8bcf5bdd] Invalid interaction type. [STIMULATION:id9d265380] Invalid interaction type. [LINE:id65ab5422] Invalid interaction type. [STIMULATION:ide7d9a96d] Invalid interaction type. [MODIFICATION:idec7ffc2a] Invalid interaction type. [MODIFICATION:idf58ffda9] Invalid interaction type. [STIMULATION:ida446de13] Invalid interaction type. [STIMULATION:ida0c4c0ba] Invalid interaction type. [STIMULATION:idc945f893] Invalid interaction type. [STIMULATION:id3726985a] Invalid interaction type. [STIMULATION:id7db51d07] Invalid interaction type. [INHIBITION:id419f0eb6] Invalid interaction type "INHIBITION" as an output from reaction. [BINDING:idc38e966b] Invalid interaction type as an input to reaction. [INHIBITION:id34ec54e5] Invalid interaction type "INHIBITION" as an output from reaction. [BINDING:id1c7a19a4] Invalid interaction type as an input to reaction. [STIMULATION:idba6402cb] Invalid interaction type "STIMULATION" as an output from reaction. [INHIBITION:id2e4b1b7a] Invalid interaction type "INHIBITION" as an output from reaction. [INHIBITION:idbe95f4e6] Invalid interaction type "INHIBITION" as an output from reaction. [Label:dfc5d] Label cannot be part of reaction. Tranforming to Unknown [Label:e215e] Label cannot be part of reaction. Tranforming to Unknown [Label:e60cb] Label cannot be part of reaction. Tranforming to Unknown [Label:dd844] Label cannot be part of reaction. Tranforming to Unknown [Label:b1af8] Label cannot be part of reaction. Tranforming to Unknown [Label:ab173] Label cannot be part of reaction. Tranforming to Unknown [Label:a7d9c] Label cannot be part of reaction. Tranforming to Unknown [Label:febd3] Label cannot be part of reaction. Tranforming to Unknown [ReducedPhysicalStimulationReaction:id6d7539ca] Reaction should contain only one reactant and one product. [ReducedPhysicalStimulationReaction:idf16aa564] Reaction should contain only one reactant and one product. [ReducedPhysicalStimulationReaction:id5af132e5] Reaction should contain only one reactant and one product. [ReducedPhysicalStimulationReaction:idf9825fae] Reaction should contain only one reactant and one product. [NegativeInfluenceReaction:id58e4ed41] Reaction should contain only one reactant and one product. [ReducedPhysicalStimulationReaction:idc945f893] Reaction should contain only one reactant and one product. [NegativeInfluenceReaction:id6a278efd] Reaction should contain only one reactant and one product.


Species
- RNS: symbol species_0; initial 0; CHEBI:62764
- ROS: symbol species_1; initial 0; CHEBI:26523
- Aging: symbol species_2; initial 0
- Neuro degeneration: symbol species_3; initial 0
- PI3K: symbol species_4; initial 0; Ensembl ENSG00000121879
- Protein associated 
with Myc: symbol species_5; initial 0
- ceramide: symbol species_6; initial 0; CHEBI:52639
- ROS: symbol species_7; initial 0; CHEBI:26523
- Ceramide synthase 1: symbol species_8; initial 0; Ensembl ENSG00000223802
- ceramide 1-phosphates: symbol species_9; initial 0; CHEBI:16197
- Stress response: symbol species_10; initial 0
- Stimulation or inhibition depending on the animal model used : symbol species_11; initial 0
- Amino acids: symbol species_12; initial 0; CHEBI:33704
- Ceramide kinase: symbol species_13; initial 0; UniProt Q8TCT0 CERK
- NF-kB: symbol species_14; initial 0; Ensembl ENSG00000109320
- RNS: symbol species_15; initial 0; CHEBI:62764
- Sphingosine 1-phosphate: symbol species_16; initial 0; HMDB HMDB0000277
- Inflammation: symbol species_17; initial 0
- Sphingosine 
kinase 2: symbol species_18; initial 0; Ensembl ENSG00000063176
- mTORC1: symbol species_19; initial 0; Ensembl ENSG00000198793
- ROS: symbol species_20; initial 0; CHEBI:26523
- Phospholipase D1: symbol species_21; initial 0; Ensembl ENSG00000075651
- AKT1: symbol species_22; initial 0; Ensembl ENSG00000142208
- Neutral ceramidase: symbol species_23; initial 0; UniProt Q9NR71 ASAH2
- Tuberous sclerosis protein: symbol species_24; initial 0; UniProt Q92574 TSC1
- Inhibitor of NF-kB kinase: symbol species_25; initial 0; CHEBI:77113
- Ras homolog enriched in the brain: symbol species_26; initial 0
- Sphingosine: symbol species_27; initial 0; CHEBI:45719
- Sphingosine 1-phosphate receptor 1: symbol species_28; initial 0; Ensembl ENSG00000170989
- Insulin-like growth factor 1 receptor: symbol species_29; initial 0; Ensembl ENSG00000140443
- glucose: symbol species_30; initial 0; CHEBI:17234
- cda34: symbol species_31; initial 0
- Hypoxia-inducible 
factor-1 alpha: symbol species_32; initial 0; Ensembl ENSG00000100644
- Sphingosine 1-phosphate receptor 3: symbol species_33; initial 0; UniProt Q99500 S1PR3
- arginine: symbol species_34; initial 0; CHEBI:29016

Reactions
1. idf650daee: mTORC1 => Stress response
2. idc0a578ac: ROS (species_7) => Sphingosine 
kinase 2
   Depending on the cell model used, this interaction has been found to either activate or inhibit
3. id58e4ed41: Sphingosine 1-phosphate + Stimulation or inhibition depending on the animal model used  => AKT1
   Depending on the cell model used, this interaction has been found to either activate or inhibit
4. id6a278efd: Sphingosine 1-phosphate + Stimulation or inhibition depending on the animal model used  => mTORC1 + mTORC1
   complete inhibitor: Phospholipase D1
   stimulator: Protein associated 
with Myc
   Depending on the cell model used, this interaction has been found to either activate or inhibit
5. idc70fc06: ceramide => Insulin-like growth factor 1 receptor
   Depending on the cell model used, this interaction has been found to either activate or inhibit
6. id9ee0e59d (biochemical reaction): Sphingosine => ceramide
   catalyst: Ceramide synthase 1
7. idbf45f6a0: AKT1 => Inhibitor of NF-kB kinase
8. id6f609948: NF-kB => Hypoxia-inducible 
factor-1 alpha
9. id8bcf5bdd: Aging => Neuro degeneration
10. idebb69829 (biochemical reaction): Sphingosine => Sphingosine 1-phosphate
   catalyst: Sphingosine 
kinase 2
11. id58e44d34: ROS (species_7) => Sphingosine 
kinase 2
   Depending on the cell model used, this interaction has been found to either activate or inhibit Type your comment here
12. id3726985a: cda34 => Tuberous sclerosis protein
13. iddd90b59e: PI3K => ceramide
14. id6d1f11f1: AKT1 => mTORC1
15. id9d51e9cf: Amino acids => Ras homolog enriched in the brain
16. idcdeff975: Stress response => Neuro degeneration
17. id65ab5422: ceramide <=> ceramide
18. id52494c94: AKT1 => Tuberous sclerosis protein
19. iddf1f034f: ceramide => Insulin-like growth factor 1 receptor
   Depending on the cell model used, this interaction has been found to either activate or inhibit
20. id111c5daa: Inflammation => Aging
21. ida04f1718 (biochemical reaction): ceramide => Sphingosine
   catalyst: Neutral ceramidase
22. idcab01d43: NF-kB => Inflammation
23. id2c4b758b: Sphingosine 1-phosphate => AKT1
   Depending on the cell model used, this interaction has been found to either activate or inhibit
24. id9d265380: PI3K => AKT1
25. id8ed16109: Tuberous sclerosis protein => Ras homolog enriched in the brain
26. id20c1c127: ceramide => PI3K
27. id5af132e5: cda34 + Stimulation or inhibition depending on the animal model used  => AKT1 + AKT1
   Depending on the cell model used, this interaction has been found to either activate or inhibit
28. id246f1c14: Amino acids => mTORC1
29. id605d93b4: Inflammation => Neuro degeneration
30. idec7ffc2a: Neuro degeneration => ROS (species_7)
31. idc945f893: Hypoxia-inducible 
factor-1 alpha + Stimulation or inhibition depending on the animal model used  => NF-kB + NF-kB
   Depending on the cell model used, this interaction has been found to either activate or inhibit
32. ide7d9a96d: ceramide 1-phosphates => PI3K
33. idc5b50069: Sphingosine 
kinase 2 => ROS (species_7)
34. id42cbe3fe: Inhibitor of NF-kB kinase => NF-kB
35. ida446de13: Inhibitor of NF-kB kinase => mTORC1
36. id7f3d2f20 (biochemical reaction): ceramide => ceramide 1-phosphates
   catalyst: Ceramide kinase
37. id7db51d07: Ras homolog enriched in the brain => mTORC1
38. id6d7539ca: Inflammation + Stimulation or inhibition depending on the animal model used  => NF-kB + NF-kB
   Depending on the cell model used, this interaction has been found to either activate or inhibit
39. ide15c4391: Insulin-like growth factor 1 receptor => PI3K
40. idf9825fae: Sphingosine 1-phosphate + Stimulation or inhibition depending on the animal model used  => PI3K + PI3K
   Depending on the cell model used, this interaction has been found to either activate or inhibit
41. idd9104716: ceramide => AKT1
42. idf58ffda9: Aging => ROS (species_7)
43. idf16aa564: Sphingosine 1-phosphate => Insulin-like growth factor 1 receptor
   modifiers: Sphingosine 1-phosphate receptor 1, Sphingosine 1-phosphate receptor 3
44. ida0c4c0ba: mTORC1 => NF-kB
45. idb7a38230: Stress response => Aging